harman
Mus musculus, Comparative Toxicogenomics Database, MeSH C005010

Harman results in increased activity of protein:
- Taar1 (PMID 19725810)

Interactions in context:
- [harman results in increased activity of TAAR1 protein] which results in increased abundance of Cyclic AMP (PMID 19725810)
